Antifungal biosynthesis in Pyrenophora dematioidea (Helminthosporium dematioideum)

Class: Antifungal biosynthesis

Member: Nonribosomal peptide synthetase, gene ORF2, UniProt P0DXV4, EC 6.3.2.-
  Cofactors: pantetheine 4'-phosphate
  Function: Nonribosomal peptide synthetase; part of the gene cluster that mediates the biosynthesis of the tetrahydropyranyl antifungal agent lanomycin that acts as an inhibitor of CYP51 and blocks the ergosterol biosynthesis (PubMed:33857369). The biosynthesis probably begins with the formation of an hexaketide, followed by methionine mediated alkylation of C-2 and C-6, and methylation of the reduced C-3 oxygen, pyran forming reductive ring closure, oxygenation of C-4, beta-keto reduction, enoyl reduction and dehydration of the remaining oxygens, and finally, acylation with glycine to complete the biosynthesis (Probable).
  Evidence for the pathway: curator inference (PMID:33857369)
Member: O-methyltransferase, gene ORF3, UniProt P0DXV2, EC 2.1.1.-
  Function: O-methyltransferase; part of the gene cluster that mediates the biosynthesis of the tetrahydropyranyl antifungal agent lanomycin that acts as an inhibitor of CYP51 and blocks the ergosterol biosynthesis (PubMed:33857369). The biosynthesis probably begins with the formation of an hexaketide, followed by methionine mediated alkylation of C-2 and C-6, and methylation of the reduced C-3 oxygen, pyran forming reductive ring closure, oxygenation of C-4, beta-keto reduction, enoyl reduction and dehydration of the remaining oxygens, and finally, acylation with glycine to complete the biosynthesis (Probable).
  Evidence for the pathway: curator inference (PMID:33857369)
Member: FAD-dependent monooxygenase, gene ORF4, UniProt P0DXV6, EC 1.-.-.-
  Cofactors: FAD
  Function: FAD-dependent monooxygenase; part of the gene cluster that mediates the biosynthesis of the tetrahydropyranyl antifungal agent lanomycin that acts as an inhibitor of CYP51 and blocks the ergosterol biosynthesis (PubMed:33857369). The biosynthesis probably begins with the formation of an hexaketide, followed by methionine mediated alkylation of C-2 and C-6, and methylation of the reduced C-3 oxygen, pyran forming reductive ring closure, oxygenation of C-4, beta-keto reduction, enoyl reduction and dehydration of the remaining oxygens, and finally, acylation with glycine to complete the biosynthesis (Probable).
  Evidence for the pathway: curator inference (PMID:33857369)
Member: Terpene cyclase, gene ORF5, UniProt P0DXW1, EC 5.4.99.-
  Location: Membrane; Multi-pass membrane protein
  Function: Cyclase; part of the gene cluster that mediates the biosynthesis of the tetrahydropyranyl antifungal agent lanomycin that acts as an inhibitor of CYP51 and blocks the ergosterol biosynthesis (PubMed:33857369). The biosynthesis probably begins with the formation of an hexaketide, followed by methionine mediated alkylation of C-2 and C-6, and methylation of the reduced C-3 oxygen, pyran forming reductive ring closure, oxygenation of C-4, beta-keto reduction, enoyl reduction and dehydration of the remaining oxygens, and finally, acylation with glycine to complete the biosynthesis (Probable).
  Evidence for the pathway: curator inference (PMID:33857369)
Member: Highly reducing polyketide synthase, gene ORF6, UniProt P0DXV8, EC 1.-.-.-, 2.3.1.-
  Cofactors: pantetheine 4'-phosphate
  Function: Highly reducing polyketide synthase; part of the gene cluster that mediates the biosynthesis of the tetrahydropyranyl antifungal agent lanomycin that acts as an inhibitor of CYP51 and blocks the ergosterol biosynthesis (PubMed:33857369). The biosynthesis probably begins with the formation of an hexaketide, followed by methionine mediated alkylation of C-2 and C-6, and methylation of the reduced C-3 oxygen, pyran forming reductive ring closure, oxygenation of C-4, beta-keto reduction, enoyl reduction and dehydration of the remaining oxygens, and finally, acylation with glycine to complete the biosynthesis (Probable).
  Evidence for the pathway: curator inference (PMID:33857369)
